MNXR201666: reaction in the MetaNetX namespace

Reaction: urate [side 1] + nicotinate [side 2] = urate [side 2] + nicotinate [side 1]
Mass and charge balanced. Transport between compartments.

The same reaction in each source database:
- Rhea 72023: nicotinate(in) + urate(out) = nicotinate(out) + urate(in)
